SHC3 (SHC adaptor protein 3)
Homo sapiens, PhosphoSitePlus regulatory sites

Protein type: Adaptor/scaffold; Motility/polarity/chemotaxis
UniProt: Q92529-2

Modified sites with a known effect (7):
- Y218 phosphorylation: GDGSDHPyYNSIPSK | function: molecular association, regulation | protein binding: CRK (induced); RAPGEF1 (induced) | PMID 11791173
- Y219 phosphorylation: DGSDHPYyNSIPSKM | function: molecular association, regulation | protein binding: CRK (induced); RAPGEF1 (induced) | PMID 11791173
- Y283 phosphorylation: RQGSSDIySTPEGKL | function: molecular association, regulation | protein binding: CRK (induced); RAPGEF1 (induced) | PMID 11791173
- Y301 phosphorylation: PTGEAPTyVNTQQIP | function: activity, induced; molecular association, regulation; phosphorylation | process: transcription, altered | protein binding: DYN1 (induced); SOS1 (induced); GRB2 (induced) | note: ERK activation | PMID 11791173; 16126371
- Y341 phosphorylation: GDGSDHPyYNSIPSK | process: apoptosis, inhibited | PMID 12242309
- Y342 phosphorylation: DGSDHPYyNSIPSKM | process: apoptosis, inhibited | PMID 12242309
- Y424 phosphorylation: PTGEAPTyVNTQQIP | process: apoptosis, inhibited | PMID 12242309
